Osmorhiza rhizome (Non-JPS)
KEGG drug D09548
Also called: Osmorhizae rhizoma

## Properties
  Source: Osmorhiza aristata

## Efficacy
  Pharmaceutic aid

## Classification
  Risk category of Japanese OTC drugs > Second-class OTC drugs > Crude drugs > Ligusticum
  Crude drugs > Dicot plants: asterids > Apiaceae (carrot family)
  Drugs listed in the Japanese Pharmacopoeia > Crude drugs (non-JPS)

## Comment
  Apiaceae (carrot family) Osmorhiza aristata rhizome; Standards for non-pharmacopoeial crude drugs

## Cross-references
  PubChem: 124490303
